MNXR147270: acylglycerol lipase

Reaction: 2-Acylglycerol (MNXM734331) + H2O (WATER) = a fatty acid (MNXM739618) + glycerol (MNXM89612)
Not balanced or not checked.
Compounds:
- 2-Acylglycerol (MNXM734331; keggC:C02112), C4H7O4*, charge 0, SMILES [*]C(=O)OC(CO)CO
- H2O (WATER; mnx:WATER), H2O, charge 0, SMILES [H]O[H]
- a fatty acid (MNXM739618; metacycM:Fatty-Acids), CO2*, charge -1, SMILES [*]C(=O)[O-]
- glycerol (MNXM89612; chebi:17754), C3H8O3, charge 0, SMILES OCC(O)CO
EC numbers: 3.1.1.23 (acylglycerol lipase); 3.1.1.79 (hormone-sensitive lipase)

The same reaction in each source database:
- MetaCyc RXN-7952: a 2-acylglycerol + H2O => glycerol + a fatty acid + H+
